MNXR149937: [eIF5A-precursor]-deoxyhypusine:NAD+ oxidoreductase

Reaction: NADH (MNXM10) + H(+) (MNXM1) + N-(4-Aminobutylidene)-[eIF5A-precursor]-lysine (MNXM6342) = [eIF5A-precursor]-deoxyhypusine (MNXM726755) + NAD(+) (MNXM8)
Mass and charge balanced.
Compounds:
- NADH (MNXM10; chebi:57945), C21H27N7O14P2, charge -2, SMILES NC(=O)C1=CN([C@@H]2O[C@H](COP(=O)([O-])OP(=O)([O-])OC[C@H]3O[C@@H](N4C=NC5=C4N=CN=C5N)[C@H](O)[C@@H]3O)[C@@H](O)[C@H]2O)C=CC1
- H(+) (MNXM1; mnx:PROTON), H, charge 1, SMILES [H+]
- N-(4-Aminobutylidene)-[eIF5A-precursor]-lysine (MNXM6342; chebi:80130), C11H20N4O2*2, charge 0, SMILES [*]NC(=O)[C@H](CCCC/N=C/CCCN)NC([*])=O
- [eIF5A-precursor]-deoxyhypusine (MNXM726755; keggC:C07282), C11H22N4O2*2, charge 0, SMILES [*]NC(=O)[C@H](CCCCNCCCCN)NC([*])=O
- NAD(+) (MNXM8; chebi:57540), C21H26N7O14P2, charge -1, SMILES NC(=O)C1=CC=C[N+]([C@@H]2O[C@H](COP(=O)([O-])OP(=O)([O-])OC[C@H]3O[C@@H](N4C=NC5=C4N=CN=C5N)[C@H](O)[C@@H]3O)[C@@H](O)[C@H]2O)=C1
EC numbers: 2.5.1.46 (deoxyhypusine synthase)

The same reaction in each source database:
- KEGG R07478 ([eIF5A-precursor]-deoxyhypusine:NAD+ oxidoreductase): N-(4-Aminobutylidene)-[eIF5A-precursor]-lysine + NADH + H+ <=> [eIF5A-precursor]-deoxyhypusine + NAD+
- ModelSEED rxn07309 ([eIF5A-precursor]-deoxyhypusine:NAD+ oxidoreductase; R07478): NADH + H+ + N-(4-Aminobutylidene)-[enzyme]-lysine = NAD + [eIF5A-precursor]-deoxyhypusine
